Organism: Homo sapiens
Source: UniProt keyword, keyword

Members (753):
1. ABRAXAS2, ALG13, AMBRA1, AMFR, ANAPC1, ANAPC10, ANAPC11, ANAPC13, ANAPC16, ANAPC2, ANAPC4, ANAPC5, ANAPC7, ANKIB1, ANKRD9, APPBP2, AREL1, ARIH1, ARIH2, ARK2C, ARMC5, ASB1, ASB10, ASB11, ASB12, ASB13, ASB15, ASB16, ASB17, ASB18, ASB2, ASB3, ASB4, ASB5, ASB6, ASB7, ASB8, ASB9, ASXL1, ASXL2, ASXL3, ATE1, ATG10, ATG12, ATG3, ATG4A, ATG4B, ATG4C, ATG4D, ATG7
2. ATXN3, ATXN3L, BABAM1, BABAM2, BAP1, BARD1, BIRC2, BIRC3, BIRC6, BIRC7, BRAP, BRCA1, BRCC3, BTBD1, BTRC, C10orf90, CACYBP, CAND1, CAND2, CBL, CBLB, CBLC, CBLL1, CBLL2, CBX4, CCDC22, CCNB1IP1, CCNF, CDC16, CDC20, CDC23, CDC26, CDC27, CDC34, CDCA3, CDK5RAP3, CDKN2A, CHFR, CISH, CNOT4, COMMD1, COMMD10, COMMD2, COMMD3, COMMD4, COMMD5, COMMD6, COMMD7, COMMD9, COP1
3. CRBN, CUEDC2, CUL1, CUL2, CUL3, CUL4A, CUL4B, CUL5, CUL7, CUL9, CYLD, DCAF1, DCAF10, DCAF11, DCAF12, DCAF13, DCAF15, DCAF16, DCAF17, DCAF4, DCAF5, DCAF6, DCAF7, DCAF8, DCST1, DCUN1D1, DCUN1D2, DDA1, DDB1, DDB2, DDRGK1, DESI2, DET1, DNAH12, DTL, DTX2, DTX3, DTX3L, DTX4, DYRK2, DZIP3, E4F1, EGR2, EIF3F, ELOB, ELOC, ERCC8, FANCL, FBH1, FBXL12
4. FBXL13, FBXL14, FBXL15, FBXL16, FBXL17, FBXL18, FBXL19, FBXL2, FBXL20, FBXL21P, FBXL22, FBXL3, FBXL4, FBXL5, FBXL6, FBXL7, FBXL8, FBXO10, FBXO11, FBXO15, FBXO16, FBXO17, FBXO2, FBXO21, FBXO22, FBXO24, FBXO25, FBXO27, FBXO28, FBXO3, FBXO30, FBXO31, FBXO32, FBXO33, FBXO34, FBXO36, FBXO38, FBXO39, FBXO4, FBXO40, FBXO41, FBXO42, FBXO43, FBXO44, FBXO45, FBXO46, FBXO47, FBXO5, FBXO6, FBXO7
5. FBXO9, FBXW10, FBXW11, FBXW12, FBXW2, FBXW4, FBXW5, FBXW7, FBXW8, FBXW9, FEM1A, FEM1B, FEM1C, FOXK1, FOXK2, FZR1, G2E3, GAN, GMCL2, HACE1, HDAC6, HECTD1, HECTD2, HECTD3, HECTD4, HECW1, HECW2, HERC1, HERC2, HERC3, HERC4, HERC5, HERC6, HINT1, HLTF, HUWE1, IRF2BP1, ISG15, ITCH, JADE2, JOSD1, JOSD2, KBTBD13, KBTBD2, KBTBD7, KBTBD8, KCMF1, KCTD10, KCTD11, KCTD13
6. KCTD17, KCTD21, KCTD6, KCTD9, KDM2A, KDM2B, KEAP1, KIAA1586, KLHDC1, KLHDC10, KLHDC2, KLHDC3, KLHL10, KLHL11, KLHL12, KLHL13, KLHL15, KLHL17, KLHL18, KLHL2, KLHL20, KLHL21, KLHL22, KLHL24, KLHL25, KLHL3, KLHL36, KLHL40, KLHL42, KLHL7, KLHL8, KLHL9, LNX1, LRR1, LRRC41, LRSAM1, LTN1, LZTR1, MAEA, MAGEA2B, MAGEA3, MAGEA6, MAGEB18, MAGEB2, MAGEC2, MAGED1, MAGED4, MAGEE1, MAGEF1, MAGEL2
7. MALT1, MAP1LC3A, MAP1LC3B, MAP1LC3B2, MAP1LC3C, MARCHF1, MARCHF10, MARCHF11, MARCHF2, MARCHF3, MARCHF4, MARCHF5, MARCHF6, MARCHF7, MARCHF8, MARCHF9, MBD5, MBD6, MDM2, MED8, MEX3C, MGRN1, MIB1, MIB2, MID1, MID2, MINDY1, MINDY2, MINDY3, MINDY4, MKRN1, MKRN2, MKRN3, MKRN4P, MSL2, MTBP, MUL1, MYCBP2, MYLIP, MYSM1, NAE1, NEDD4, NEDD4L, NEDD8, NEURL1, NEURL1B, NEURL2, NEURL3, NEURL4, NFX1
8. NHLRC1, NOSIP, NPLOC4, NSMCE1, NSMCE2, NSMCE3, NUMBL, OBI1, OGT, OTUB1, OTUB2, OTUD1, OTUD3, OTUD4, OTUD5, OTUD6A, OTUD6B, OTUD7A, OTUD7B, OTULIN, PDZRN3, PELI1, PELI2, PELI3, PEX10, PEX12, PEX2, PHF23, PHF7, PIAS1, PIAS2, PIAS3, PIAS4, PJA1, PJA2, PMEPA1, PPIL2, PPP1R11, PRAME, PRAMEF6, PRAMEF9, PRKN, PRPF19, PSMD14, RAB40A, RAB40AL, RAB40B, RAB40C, RABGEF1, RAD18
9. RAD23B, RAG1, RANBP2, RBBP6, RBCK1, RBX1, RC3H2, RCHY1, RFFL, RFWD3, RHOBTB2, RING1, RLIM, RMND5A, RMND5B, RNF10, RNF103, RNF11, RNF111, RNF112, RNF113A, RNF114, RNF115, RNF123, RNF125, RNF126, RNF128, RNF13, RNF130, RNF133, RNF135, RNF138, RNF139, RNF14, RNF144A, RNF144B, RNF145, RNF146, RNF149, RNF152, RNF157, RNF166, RNF167, RNF168, RNF169, RNF170, RNF180, RNF181, RNF182, RNF183
10. RNF185, RNF186, RNF187, RNF19A, RNF19B, RNF2, RNF20, RNF212, RNF213, RNF216, RNF217, RNF220, RNF25, RNF26, RNF31, RNF34, RNF38, RNF4, RNF40, RNF41, RNF43, RNF5, RNF6, RNF7, RNF8, RNFT1, RNFT2, SAE1, SENP1, SENP2, SENP3, SENP5, SENP6, SENP7, SENP8, SH3RF1, SH3RF2, SH3RF3, SHARPIN, SHPRH, SIAH1, SIAH2, SKP1, SKP2, SMURF1, SMURF2, SOCS1, SOCS2, SOCS3, SOCS4
11. SOCS5, SOCS6, SOCS7, SPOP, SPOPL, SPSB1, SPSB2, SPSB3, SPSB4, STAMBP, STAMBPL1, STUB1, SUGT1, SUMO1, SUMO1P1, SUMO2, SUMO3, SUMO4, SYVN1, TBL1X, TBL1XR1, TBL1Y, TMEM129, TNFAIP1, TNFAIP3, TOPORS, TRAF2, TRAF3, TRAF3IP2, TRAF4, TRAF6, TRAF7, TRAIP, TRIM11, TRIM13, TRIM15, TRIM16, TRIM17, TRIM2, TRIM21, TRIM22, TRIM23, TRIM24, TRIM25, TRIM27, TRIM28, TRIM31, TRIM32, TRIM33, TRIM34
12. TRIM35, TRIM36, TRIM37, TRIM38, TRIM39, TRIM4, TRIM40, TRIM41, TRIM45, TRIM47, TRIM48, TRIM5, TRIM50, TRIM52, TRIM56, TRIM58, TRIM59, TRIM6, TRIM62, TRIM63, TRIM68, TRIM69, TRIM7, TRIM71, TRIM72, TRIM8, TRIM9, TRIML1, TRIML2, TRIP12, TRPC4AP, TTC3, TTC39B, TULP4, UBA1, UBA2, UBA3, UBA5, UBA6, UBA7, UBAC1, UBD, UBE2A, UBE2B, UBE2C, UBE2D1, UBE2D2, UBE2D3, UBE2D4, UBE2E1
13. UBE2E2, UBE2E3, UBE2F, UBE2G1, UBE2G2, UBE2H, UBE2I, UBE2J1, UBE2J2, UBE2K, UBE2L3, UBE2L5, UBE2L6, UBE2M, UBE2N, UBE2O, UBE2Q1, UBE2Q2, UBE2QL1, UBE2R2, UBE2S, UBE2T, UBE2U, UBE2V1, UBE2V2, UBE2W, UBE2Z, UBE3A, UBE3B, UBE3C, UBE3D, UBE4A, UBE4B, UBL5, UBL7, UBOX5, UBR1, UBR2, UBR3, UBR4, UBR5, UBR7, UBXN6, UCHL1, UCHL3, UCHL5, UEVLD, UFC1, UFD1, UFL1
14. UFM1, UFSP1, UFSP2, UHRF1, UHRF2, UNKL, URM1, USP1, USP10, USP11, USP12, USP13, USP14, USP15, USP16, USP17L1, USP17L10, USP17L11, USP17L12, USP17L13, USP17L15, USP17L17, USP17L18, USP17L19, USP17L2, USP17L20, USP17L21, USP17L22, USP17L24, USP17L3, USP17L5, USP17L6P, USP18, USP19, USP2, USP20, USP21, USP22, USP24, USP25, USP26, USP27X, USP28, USP29, USP3, USP30, USP31, USP32, USP33, USP34
15. USP35, USP36, USP37, USP38, USP39, USP4, USP40, USP42, USP43, USP44, USP45, USP46, USP47, USP48, USP49, USP5, USP51, USP53, USP54, USP6, USP7, USP8, USP9X, USP9Y, VCP, VCPIP1, VHL, WDR24, WDR48, WDR5B, WDTC1, WSB1, WSB2, WWP1, WWP2, XIAP, YOD1, ZBED1, ZBTB16, ZC3HC1, ZER1, ZFAND5, ZFP91, ZNF451, ZNF598, ZNRF1, ZNRF2, ZNRF3, ZRANB1, ZSWIM2
16. ZSWIM8, ZYG11A, ZYG11B

Category: Ubl conjugation pathway